isosorbide-5-mononitrate
Rattus norvegicus, Comparative Toxicogenomics Database, MeSH C030397

Interactions in context:
- isosorbide-5-mononitrate inhibits the reaction [Castor Oil results in increased expression of PAFAH1B1 protein] (PMID 8738301)

Effects on cell and tissue processes:
- [Cyclosporine co-treated with isosorbide-5-mononitrate] results in increased membrane lipid catabolic process, in Plasma (PMID 17954157)
